# TNKS2
Type: protein
Organism: Homo sapiens
Identifier: Q9H2K2
Protein name: Poly [ADP-ribose] polymerase tankyrase-2

Curated causal relations that act on it:
1. XAV939 (chemical) down-regulates the activity of TNKS2 by chemical inhibition.
  Evidence (PMID 20565110; in vitro): We report two crystal structures of the PARP domain of human tankyrase-2 (TNKS2). Tankyrases are involved in fundamental cellular processes such as telomere homeostasis and Wnt signaling.
2. XAV939 (chemical) down-regulates TNKS2 by chemical inhibition.
  Evidence (Other; Homo sapiens; Selleck)
  Evidence (PMID 19759537; Homo sapiens): Xav939 inhibits the poly-adp-ribosylating enzymes tankyrase 1 and tankyrase 2.
3. hsa-miR-1-3p (microRNA) represses the expression of TNKS2 by post transcriptional regulation.
  Evidence (PMID 26497855; Homo sapiens, MCF-7 cell): Our data indicate that miR-1 down-regulates breast CSC stemness, proliferation and migration by targeting the Frizzled 7 and TNKS2 to inhibit the Wnt/β-catenin signaling.
4. RNF146 (E3 ubiquitin-protein ligase RNF146) down-regulates the quantity of TNKS2 by ubiquitination.
  Evidence (PMID 21799911; Homo sapiens, HEK-293 cell): We show that RNF146, tankyrase, and Axin form a protein complex, and that RNF146 mediates ubiquitylation of all three proteins to target them for proteasomal degradation.